Possible Homo sapiens genes, matched automatically to the figure's text: ERF, CAT, MYB

Caption: A General schematic view of enzymatic browning (EB) in apple pulp and proposed pectin-related signaling pathway. 1: Cell wall. 2: Cell membrane. 3: Vacuole 4: Phenolic compounds.5: Chloroplast. 6: Enzymatic browning reaction catalyzed by PPO and resulting in Melanin formation. 7: Ion availability. B Main findings on transcriptome changes among studied cultivars. Shared and specific responses are shown with special emphasis on affected metabolic pathways and regulatory elements
Paper: Comparative enzymatic browning transcriptome analysis of three apple cultivars unravels a conserved regulatory network related to stress responses. F. J. Bielsa, et al. BMC Plant Biol. 2025;25(NA). PMC11992894, F9
Pathway figure: General schematic view of enzymatic browning (EB) in apple pulp and proposed pectin-related signaling pathway
